# scaA

Organism: Dictyostelium discoideum
Source: Gene Ontology annotations (dictyBase)

Activated targets (1):
- pkbA (P54644), AKT family protein kinase: target of protein kinase activator activity, direct assay, PMID 20493808

Regulator gene: DDB_G0277843, armadillo-like helical domain-containing protein
